GUSBP14 (Homo sapiens): relations recorded in Comparative Toxicogenomics Database
Gene-to-gene relations here were derived automatically, often by joining two papers through a shared chemical. They need not mean that one gene acts on the other.

GUSBP14 has its expression controlled by INS [PMID 28628672].
GUSBP14 is affected by 3-isobutyl-1-methyl-7H-xanthine [PMID 28628672]; 4,4'-sulfonyldiphenol [PMID 28628672]; Lactic Acid [PMID 30851411]; N,N-diethyl-m-toluamide [PMID 28991164]; crotonaldehyde [PMID 20471460]; dexamethasone [PMID 28628672]; diuron [PMID 35967413]; fipronil [PMID 28991164]; formaldehyde [PMID 23649840]; indometacin [PMID 28628672]; methotrexate [PMID 25339124]; methyl methanesulfonate [PMID 23649840]; sunitinib [PMID 31533062]; valproic acid [PMID 23179753].